# D-Arabinose
KEGG compound C00216
Also called: D-Arabinopyranose

[Properties]
- Formula: C5H10O5
- Exact mass: 150.0528
- Mol weight: 150.13

[Reactions]
- ATP + D-Arabinose <=> ADP + D-Arabinose 5-phosphate (R01573, EC 2.7.1.54)
- D-Arabinose + NAD+ <=> D-Arabinono-1,4-lactone + NADH + H+ (R01574, EC 1.1.1.116, 1.1.1.117)
- D-Arabinose + NADP+ <=> D-Arabinono-1,4-lactone + NADPH + H+ (R01575, EC 1.1.1.117, 1.1.1.427)
- 3-Deoxy-D-manno-octulosonate <=> Pyruvate + D-Arabinose (R01576, EC 4.1.2.23)
- D-Arabinose <=> D-Ribulose (R01577, EC 5.3.1.3)
- ATP + D-Arabinose <=> ADP + alpha-D-Arabinopyranose 1-phosphate (R12824, EC 2.7.1.-)

[Pathways]
- Pentose and glucuronate interconversions (map00040)
- Ascorbate and aldarate metabolism (map00053)
- Amino sugar and nucleotide sugar metabolism (map00520)
- Metabolic pathways (map01100)
- Biosynthesis of nucleotide sugars (map01250)

[Classification]
- Compounds with biological roles > Carbohydrates > Monosaccharides > Aldoses
- Nucleotide sugars [br08020.html] > Monosaccharides vs nucleotides

[Cross-references]
- CAS: 10323-20-3 28697-53-2
- PubChem: 3516
- ChEBI: 17108 46994
- PDB-CCD: 64K[PDBj] SEJ[PDBj]
- J-GLOBAL: J15.056H
